L-tyrosine biosynthesis in Staphylococcus aureus (strain Mu50 / ATCC 700699)

Class: Amino-acid biosynthesis

Sub-pathway: (4-hydroxyphenyl)pyruvate from prephenate (NAD(+) route)
Step 1 of 1: Prephenate dehydrogenase, gene tyrA (SAV1365), UniProt Q99UB6, EC 1.3.1.12
  prephenate + NAD(+) = 3-(4-hydroxyphenyl)pyruvate + CO2 + NADH [RHEA:13869]
